tetramethylenedisulfotetramine
Rattus norvegicus, Comparative Toxicogenomics Database, MeSH C010349

Effects on cell and tissue processes:
- tetramethylenedisulfotetramine affects adult behavior (PMID 31408636)
- tetramethylenedisulfotetramine affects feeding behavior (PMID 31408636)
